CELF1: innate immunity interactions
Curated in InnateDB. Organism: Homo sapiens.

BMI1 interacts with CELF1 (physical association). coimmunoprecipitation, epithelial cell, prostate gland, PMID 24457600; affinity chromatography technology, PMID 24457600
CELF1 interacts with ELAVL1 (physical association; CELF1 rna). anti bait coimmunoprecipitation, epithelial cell, cervical cancer cell line, PMID 19322201